Ubiquinone biosynthetic process 1 (Mouse)
Organism: Mus musculus
Type: Gene Ontology causal activity model

Activities in causal order:
1. (2E,6E)-farnesyl diphosphate synthase activity, enabled by Fdps [direct assay: PMID 23180723, PMID 3189812]
   isopentenyl diphosphate(3-) + geranyl diphosphate(3-) => 2-trans,6-trans-farnesyl diphosphate(3-) + diphosphate(3-)
   occurs in: mitochondrion [PMID 17198737]
   part of: organophosphate biosynthetic process (primary output 2-trans,6-trans-farnesyl diphosphate(3-)) [PMID 23180723, PMID 3189812]
2. prenyltransferase activity, enabled by protein-containing complex (made of Pdss1, Pdss2) [direct assay: PMID 16262699]
   isopentenyl diphosphate + 2-trans,6-trans-farnesyl diphosphate(3-) => diphosphate(3-) + all-trans-nonaprenyl diphosphate(3-) [PMID 16262699]
   occurs in: mitochondrial matrix (part of mitochondrion) [PMID 15200409]
   part of: ubiquinone biosynthetic process [PMID 16262699, PMID 18437205]
   provides input for step 3 (Coq2 4-hydroxybenzoate polyprenyltransferase activity)
3. 4-hydroxybenzoate polyprenyltransferase activity, enabled by Coq2 [mutant phenotype, sequence similarity: PMID 38671943, PMID 38697100]
   4-hydroxybenzoic acid + all-trans-nonaprenyl diphosphate(3-) => diphosphate(3-) + 4-hydroxy-3-all-trans-nonaprenylbenzoate
   occurs in: extrinsic component of mitochondrial inner membrane (part of mitochondrion) [PMID 25688136]
   part of: ubiquinone biosynthetic process [PMID 38697100]
   provides input for step 4 (Coq6 oxidoreductase activity, acting on paired donors, with incorporation or reduction of molecular oxygen, NAD(P)H as one donor, and incorporation of one atom of oxygen)
4. oxidoreductase activity, acting on paired donors, with incorporation or reduction of molecular oxygen, NAD(P)H as one donor, and incorporation of one atom of oxygen, enabled by Coq6 [mutant phenotype: PMID 30737270]
   hydron + dioxygen + NADPH + 4-hydroxy-3-all-trans-nonaprenylbenzoate => water + NADP(+) + 3-nonaprenyl-4,5-dihydroxybenzoate
   occurs in: extrinsic component of mitochondrial inner membrane (part of mitochondrion) [PMID 23255162, PMID 39496954]
   part of: ubiquinone biosynthetic process [PMID 30737270]
   provides input for step 7 (Coq3 polyprenyldihydroxybenzoate methyltransferase activity)
5. enzyme activator activity, enabled by Coq9 [mutant phenotype: PMID 23255162, PMID 25339443]
   occurs in: mitochondrion [PMID 23255162]
   part of: ubiquinone biosynthetic process [PMID 23255162, PMID 25339443]
   directly positively regulates (+) step 12 (Coq7 oxidoreductase activity, acting on paired donors, with incorporation or reduction of molecular oxygen, NAD(P)H as one donor, and incorporation of one atom of oxygen)
6. protein kinase activity, enabled by Coq8b [sequence orthology: PMID 38425362]
   occurs in: extrinsic component of mitochondrial inner membrane (part of mitochondrion)
   part of: ubiquinone biosynthetic process [PMID 38425362]
   directly positively regulates (+) step 7 (Coq3 polyprenyldihydroxybenzoate methyltransferase activity) [sequence orthology: PMID 38425362]
7. polyprenyldihydroxybenzoate methyltransferase activity, enabled by Coq3 [sequence orthology: PMID 10419476]
   S-adenosyl-L-methionine + 3-nonaprenyl-4,5-dihydroxybenzoate => hydron + S-adenosyl-L-homocysteine + 3-nonaprenyl-4-hydroxy-5-methoxybenzoate
   occurs in: mitochondrial matrix (part of mitochondrion) [PMID 10419476, PMID 23045551]
   part of: ubiquinone biosynthetic process [PMID 10419476]
   provides input for step 8 (Coq4 carboxy-lyase activity)
8. carboxy-lyase activity, enabled by Coq4 [sequence orthology: PMID 38295803]
   3-nonaprenyl-4-hydroxy-5-methoxybenzoate => carbon dioxide + 2-methoxy-6-(all-trans-nonaprenyl)phenol
   occurs in: mitochondrial matrix (part of mitochondrion) [PMID 32194061]
   part of: ubiquinone biosynthetic process [PMID 22368301]
   provides input for step 9 (monooxygenase activity)
9. monooxygenase activity
   hydron + dioxygen + NADPH + 2-methoxy-6-(all-trans-nonaprenyl)phenol => water + NADP(+) + 2-methoxy-6-all-trans-nonaprenylhydroquinone
   occurs in: mitochondrial matrix (part of mitochondrion)
   part of: ubiquinone biosynthetic process
   provides input for step 10 (Coq5 2-methoxy-6-polyprenyl-1,4-benzoquinol methyltransferase activity)
10. 2-methoxy-6-polyprenyl-1,4-benzoquinol methyltransferase activity, enabled by Coq5 [sequence orthology: PMID 38425362]
   S-adenosyl-L-methionine + 2-methoxy-6-all-trans-nonaprenylhydroquinone => hydron + S-adenosyl-L-homocysteine + 2-methoxy-3-methyl-6-all-trans-nonaprenylhydroquinone
   occurs in: mitochondrial matrix (part of mitochondrion) [PMID 32194061]
   part of: ubiquinone biosynthetic process [PMID 38425362]
   provides input for step 12 (Coq7 oxidoreductase activity, acting on paired donors, with incorporation or reduction of molecular oxygen, NAD(P)H as one donor, and incorporation of one atom of oxygen)
11. enzyme activator activity, enabled by Coq8a [mutant phenotype: PMID 27499294]
   occurs in: extrinsic component of mitochondrial inner membrane (part of mitochondrion) [PMID 27499294]
   part of: ubiquinone biosynthetic process [PMID 27499294]
   directly positively regulates (+) step 12 (Coq7 oxidoreductase activity, acting on paired donors, with incorporation or reduction of molecular oxygen, NAD(P)H as one donor, and incorporation of one atom of oxygen)
12. oxidoreductase activity, acting on paired donors, with incorporation or reduction of molecular oxygen, NAD(P)H as one donor, and incorporation of one atom of oxygen, enabled by Coq7 [mutant phenotype: PMID 11716496]
   hydron + dioxygen + NADPH + 2-methoxy-3-methyl-6-all-trans-nonaprenylhydroquinone => water + NADP(+) + 3-demethylubiquinol-9
   occurs in: extrinsic component of mitochondrial inner membrane (part of mitochondrion) [PMID 23255162]
   part of: ubiquinone biosynthetic process [PMID 10419476, PMID 11716496]
   provides input for step 13 (Coq3 3-demethylubiquinol 3-O-methyltransferase activity)
13. 3-demethylubiquinol 3-O-methyltransferase activity, enabled by Coq3 [sequence orthology: PMID 10419476]
   S-adenosyl-L-methionine + 3-demethylubiquinol-9 => hydron + S-adenosyl-L-homocysteine + ubiquinol-9
   occurs in: mitochondrial matrix (part of mitochondrion)
   part of: ubiquinone biosynthetic process [PMID 10419476]
14. molecular carrier activity, enabled by Stard7 [mutant phenotype: PMID 36658222]
   part of: transport [PMID 36658222]
   primary input: ubiquinol-9 [PMID 36658222]
   is causally upstream of, positive effect (+) step 15 (Parl endopeptidase activity)
15. endopeptidase activity, enabled by Parl [mutant phenotype: PMID 36658222]
   part of: protein processing [PMID 36658222]
   primary input: Stard7 [PMID 36658222]
   primary output: Stard7 [PMID 36658222]
   is causally upstream of, positive effect (+) step 16 (Stard7 molecular carrier activity) [mutant phenotype: PMID 36658222]
16. molecular carrier activity, enabled by Stard7 [mutant phenotype: PMID 36658222]
   part of: transport [PMID 36658222]
   primary input: ubiquinol-9 [PMID 36658222]

Gene products: Coq2, Coq3, Coq4, Coq5, Coq6, Coq7, Coq8a, Coq8b, Coq9, Fdps, Parl, Pdss1, Pdss2, Stard7